Network of the relationship between circRNAs and miRNAs
Exosomal circRNAs contribute to intestinal development via the VEGF signalling pathway in human term and preterm colostrum. Yahui Zhou, et al. Aging (Albany NY). 2021 Apr 30;13(8):11218-11233. PMC8109075, F5

Network of the relationship between circRNAs and miRNAs. (A) Red dots represent upregulated circRNAs in PC, blue dots represent downregulated circRNAs in PC, and yellow dots represent downstream miRNAs that bind to circRNAs; (B) Flow chart of the experiment and two circRNAs involved in the VEGF signalling pathway, one of which was upregulated and the other was downregulated.

Candidate Mus musculus genes, from OCR of the figure and alias matching: fa, Mr66-1, tm
